Polycomb repressive complex 1, RING1-PCGF2-CBX8-PHC2 variant
Organism: Homo sapiens
Complex Portal accession: CPX-2622
Also called: RING1A-PCGF2-CBX8-PHC2 complex; cPRC1.2 complex; Canonical PRC1 complex

E3 ubiquitin-protein ligase that acts as a transcriptional repressor by mediating the monoubiquitination of Lys-119 of histone H2A, compacting chromatin, stalling RNA polymerase II and transcriptionally silencing genes. CBX8 appears to be active during mitosis and interacts with the phosphatidylinositol 3,4,5-trisphosphate 3-phosphatase and dual-specificity protein phosphatase PTEN (P60484).

Properties: The RING1 and PCGF component associate through extensive contacts between partially hydrophilic surfaces of their RING fingers, forming a heterodimeric RING ubiquitin ligase. The Ub-like motif in RING1 binds the CBX protein. Ub-like motifs of PCGF2/4 proteins bind PHC family members. PRC1 aggregates may form in a cooperativity-driven, hierarchical manner, for example through heterodimerization of RING1-RING2. MBT domain (IPR004092) proteins are often found associated with these complexes.

Gene Ontology: chromatin (GO:0000785); heterochromatin formation (GO:0031507); PRC1 complex (GO:0035102); negative regulation of DNA-templated transcription (GO:0045892); histone ubiquitin ligase activity (H2A-K119 specific) (GO:0140862)

Components:
PCGF2 (Polycomb group RING finger protein 2, UniProt P35227)
RING1 (E3 ubiquitin-protein ligase RING1, UniProt Q06587)
PHC2 (Polyhomeotic-like protein 2, UniProt Q8IXK0)
CBX8 (Chromobox protein homolog 8, UniProt Q9HC52)

EC: 2.3.2.27
Evidence: biological system reconstruction evidence based on inference from background scientific knowledge used in manual assertion (ECO:0005547)
References: PMID 28087428, PMID 33202645, PMID 34009336, PMID 34592789, PMID 34680880